MNXR181734: aldehyde dehydrogenase [NAD(P)+]

Reaction: NADH (MNXM10) + (11Z)-eicosenoate (MNXM1107952) = abieta-7,13-dien-18-al (MNXM490943) + NAD(+) (MNXM8) + H2O (WATER)
Not balanced or not checked.
Compounds:
- NADH (MNXM10; chebi:57945), C21H27N7O14P2, charge -2, SMILES NC(=O)C1=CN([C@@H]2O[C@H](COP(=O)([O-])OP(=O)([O-])OC[C@H]3O[C@@H](N4C=NC5=C4N=CN=C5N)[C@H](O)[C@@H]3O)[C@@H](O)[C@H]2O)C=CC1
- (11Z)-eicosenoate (MNXM1107952; chebi:32426), C20H37O2, charge -1, SMILES CCCCCCCC/C=C\CCCCCCCCCC(=O)[O-]
- abieta-7,13-dien-18-al (MNXM490943; chebi:29509), C20H30O, charge 0, SMILES CC(C)C1=CC2=CC[C@@H]3[C@](C)(CCC[C@@]3(C)C=O)[C@H]2CC1
- NAD(+) (MNXM8; chebi:57540), C21H26N7O14P2, charge -1, SMILES NC(=O)C1=CC=C[N+]([C@@H]2O[C@H](COP(=O)([O-])OP(=O)([O-])OC[C@H]3O[C@@H](N4C=NC5=C4N=CN=C5N)[C@H](O)[C@@H]3O)[C@@H](O)[C@H]2O)=C1
- H2O (WATER; mnx:WATER), H2O, charge 0, SMILES [H]O[H]
EC numbers: 1.2.1.5 (aldehyde dehydrogenase [NAD(P)(+)])

The same reaction in each source database:
- ModelSEED rxn36417 (aldehyde dehydrogenase [NAD(P)+]; ALDEHYDE-DEHYDROGENASE-NADORNOP+-RXN.c.metaexp.CPD-12189_CPD-8693_NAD_NADH; ALDH; aldehyde:NAD(P)+ oxidoreductase): H2O + NAD + 6 H+ + Abietal = NADH + Icosenoic acid
